Pathway figure: KIT/KITLG pathway in primordial and small primary follicles participates in oocyte viability and survival
Paper: 4-Vinylcyclohexene Diepoxide: A Model Chemical for Ovotoxicity. Connie J. Kappeler, et al. Syst Biol Reprod Med. ;58(1):57-62. PMC3307534, Figure 4
Candidate Homo sapiens genes, from OCR of the figure and alias matching: PIK3R6, PIK3CA, AKT3, PIK3R4, PDK1, KIT, PIK3CB, PIK3R5, AKT1, AKT2, PIK3R3, PIK3CD, PIK3CG

Caption: The KIT/KITLG pathway in primordial and small primary follicles participates in oocyte viability and survival. Kit ligand (KITLG) produced by the granulosa cells binds to KIT (tyrosine kinase receptor) on the oocyte. Binding of KITLG to KIT leads to activation of protein kinase activity, KIT autophosphorylation, followed by a series of cellular responses via the phosphatidylinositol 3-kinase (PI3K) signaling pathway. Active PI3K signals to 3-phosphoinositide-dependent protein kinase-1 (PDK-1), which phosphorylates and activates the protein kinase AKT. pAKT then translocates to the nucleus and activates a variety of pathways important for inhibition of apoptosis and promotion of cell survival.
